Quinethazone Drug Metabolism Action Pathway (PW145373)

Organism: Homo sapiens
Category: Drug Action

Compounds and other labels in the diagram
Quinethazone